Automatic matches of the figure's words to Homo sapiens gene names (unchecked): JAK3, JAK2, MTOR

Caption: The effects of different inhibitors ( and ) indicate that nociceptin effects on GLAST expression are mediated by a signaling cascade that involves the interaction of PI-3K/AKT, mTOR and JAK. Solid lines represent experimentally supported interactions. Dashed arrows represent possible interactions that require further investigation.
Paper: Novel Role of the Nociceptin System as a Regulator of Glutamate Transporter Expression in Developing Astrocytes. Logan C. Meyer, et al. Glia. ;65(12):2003-2023. PMC5766282, Figure 12
Pathway figure: Novel Role of the Nociceptin System as a Regulator of Glutamate Transporter Expression in Developing Astrocytes
